One subsystem of Sco-GEM, a genome-scale metabolic model of Streptomyces coelicolor A3(2): 4 reactions and 6 genes.
The model file names no subsystems; reactions are grouped by the subsystem or pathway that their identifiers have in BiGG, VMH, KEGG or MetaCyc, so a group may be only a fragment of its pathway.

- 3,6-anhydro-alpha-L-galactopyranose <=> 3,6-anhydro-L-galactofuranose in the cytoplasm. L-galactofuranose isomerase, no gene assigned. MetaNetX MNXR119769.
- 3,6-anhydro-L-galactofuranose + Hydrogen-acceptor + H2O => 3,6-anhydro-L-galactonate + Hydrogen-donor + 2 H+ in the cytoplasm. 3,6-anhydro-L-galactose dehydrogenase (EC 1.2.1.92), encoded by SCE65.22 [SCO3486]. MetaNetX MNXR119690.
- 3,6-anhydro-L-galactonate => 2-dehydro-3-deoxy-L-galactonate in the cytoplasm. 3,6-anhydro-L-galactonate cycloisomerase (EC 5.5.1.25), encoded by G_SCO0347 [SCO0347] or G_SCO0358 [SCO0358] or G_SCO3480 [SCO3480] or G_SCO7629 [SCO7629]. MetaNetX MNXR114212.
- 2-dehydro-3-deoxy-L-galactonate + NAD+ => 3-deoxy-D-glycero-2,5-hexodiulosonate + H+ + NADH in the cytoplasm. 2-dehydro-3-deoxy-L-galactonate 5-dehydrogenase (EC 1.1.1.389), encoded by G_SCO3477 [SCO3477]. MetaNetX MNXR114338.

Subsystem: 3,6-anhydro-alpha-L-galactopyranose degradation